OAT (ornithine aminotransferase)
Signalling relations curated in SPIKE. Organism: Homo sapiens.

- Interacts with: EIF6 (Y2H) [PMID 17145710, 17353931]; TRAF6 (Y2H) [PMID 17145710]; EIF1B (Y2H) [PMID 17145710]; HLA-B (Y2H) [PMID 17145710]; NMNAT1 (IP) [PMID 16713569]; MCC (Y2H) [PMID 17145710]; ARF6 (Y2H) [PMID 17145710]; UBQLN4 (IP) [PMID 16713569]; CDC42 (Y2H) [PMID 17145710]; CCNA1 (Y2H) [PMID 17145710]; PTP4A3 (Y2H) [PMID 17145710]; PRKAB1 (Y2H) [PMID 17145710]; SLC35F6 (Y2H) [PMID 16169070]; ZNRD2 (Y2H) [PMID 17145710]